Reaction catalysed:
- 2,4,6-trichlorophenol + S-adenosyl-L-methionine = 2,4,6-trichloroanisole + S-adenosyl-L-homocysteine
Rhea reactions: 2,4,6-trichlorophenol + S-adenosyl-L-methionine = 2,4,6-trichloroanisole + S-adenosyl-L-homocysteine (RHEA:18909)

Swiss-Prot proteins (1 in 1 organisms):
- Trichoderma longibrachiatum: cmt1 (D3H5H5)

This is EC 2.1.1.136, chlorophenol O-methyltransferase.
Other names: halogenated phenol O-methyltransferase; trichlorophenol O-methyltransferase
Class: Transferases (EC 2.-.-.-) > Transferring one-carbon groups (EC 2.1.-.-) > Methyltransferases (EC 2.1.1.-)
Comments:
- The enzyme from Trichoderma virgatum, when cultured in the presence of halogenated phenol, also acts on a range of mono-, di- and trichlorophenols.
